MNXR164162: deoxyribodipyrimidine endonucleosidase

Reaction: 2 an apyrimidinic site in DNA (MNXM728957) + 4,5-diamino-1,2,4a,4b,7,8,8a,8b-octahydro-1,3,6,8-tetraazabiphenylene-2,7-dione (MNXM818661) = a dimer of non-adjacent 2'-deoxycytidines in DNA (MNXM743870) + 2 H2O (WATER)
Mass and charge balanced.
EC numbers: 3.2.2.17 (deoxyribodipyrimidine endonucleosidase)

The same reaction in each source database:
- MetaCyc RXN-19028: a dimer of non-adjacent 2'-deoxycytidines in DNA + 2 H2O => 4,5-diamino-1,2,4a,4b,7,8,8a,8b-octahydro-1,3,6,8-tetraazabiphenylene-2,7-dione + 2 an apyrimidinic site in DNA
